MNXR157382: Fatty Acid Beta Oxidation (C20:4->C18:4), Mitochondrial

Reaction: NADH (MNXM10) + acetyl-CoA (MNXM1104266) + FADH2 (MNXM1105762) + 3 H(+) (MNXM1) + 3,6,9,12-Octadecatetraenoyl Coenzyme A (MNXM744440) = (5Z,8Z,11Z,14Z)-eicosatetraenoyl-CoA (MNXM1104493) + FAD (MNXM1364149) + CoA (MNXM727276) + NAD(+) (MNXM8) + H2O (WATER)
Mass and charge balanced.

The same reaction in each source database:
- BiGG FAOXC204C184m (Fatty Acid Beta Oxidation (C20:4->C18:4), Mitochondrial): Acetyl-CoA + Flavin adenine dinucleotide reduced + H+ + Nicotinamide adenine dinucleotide - reduced + 3,6,9,12-Octadecatetraenoyl Coenzyme A = Coenzyme A + Flavin adenine dinucleotide oxidized + H2O H2O + Nicotinamide adenine dinucleotide + 5,8,11,14-Eicosatetraenoyl Coenzyme A
